Old and New Facts and Speculations on the Role of the B Cell Receptor in the Origin of Chronic Lymphocytic Leukemia
Old and New Facts and Speculations on the Role of the B Cell Receptor in the Origin of Chronic Lymphocytic Leukemia. Davide Bagnara, et al. Int J Mol Sci. 2022 Nov;23(22):14249. PMC9693457, F2

Autonomous signaling in CLL cells. The mechanisms leading to autonomous signaling ((B), right) are depicted and compared with the continuous signaling delivered by mutated EGFR in cancer epithelial cells ((A), left). In normal epithelial cells, dimerization of a proportion of the membrane’s EGFR molecules by EGF causes the activation of the downstream pathway, which is transient and lasts until EGF is present in the micro-environment (top). In neoplastic cells, “mutated” EGFR molecules aggregate spontaneously, providing continuous signaling to the cells which are induced to proliferate (bottom). In normal B cells, BcR stimulation is caused by the presence of a specific antigen and is transient (top). In CLL, in which autonomous signaling occurs, BcR signaling is constantly activated since the BcR binds to a specific structure of the BcR itself (marked in blue).

Text mining of the figure suggests these Homo sapiens genes: EGF, EGFR, BCR
